KLC1: innate immunity interactions
Curated in InnateDB. Organism: Homo sapiens.

- BNIP2 interacts with KLC1 (physical association). two hybrid, PMID 25416956
- EZH2 interacts with KLC1 (physical association). anti bait coimmunoprecipitation, epithelial cell, prostate gland, PMID 24457600; affinity chromatography technology, PMID 24457600
- KLC1 interacts with MAPK8IP1 (physical association). anti tag coimmunoprecipitation, fibroblast, kidney cell line, PMID 19491104
- KLC1 interacts with Stat3 (physical association). pull down, epithelial cell, embryonic kidney cell line, PMID 24013128
- MAPK8IP3 interacts with KLC1 (physical association). affinity chromatography technology, PMID 19211056; affinity chromatography technology, PMID 11106729